Curated chemical-gene interactions, Comparative Toxicogenomics Database
Organism: Homo sapiens

The compound results in increased expression of protein:
- BAX, H2AX (PMID 33075310)

The compound results in increased phosphorylation of protein:
- ATM (PMID 33075310)

The compound results in decreased expression of protein:
- BCL2 (PMID 33075310)

The compound results in increased cleavage of protein:
- CASP3 (PMID 33075310)

Effects on cell and tissue processes:
- the compound results in increased apoptotic process, in B-Lymphocytes, Cell Line, Tumor (PMID 33075310)
- the compound results in decreased cellular metabolic process, in K562 Cells (PMID 33075310)
- the compound results in decreased cellular metabolic process, in MCF-7 Cells (PMID 33075310)
- the compound results in decreased cellular metabolic process, in B-Lymphocytes, Cell Line, Tumor (PMID 33075310)
- the compound results in decreased cellular metabolic process, in Prostate, Cell Line, Tumor (PMID 33075310)
- the compound results in decreased cellular metabolic process, in Breast, Cell Line, Tumor (PMID 33075310)
- the compound results in increased cellular response to DNA damage stimulus, in B-Lymphocytes, Cell Line, Tumor (PMID 33075310)
- [the compound results in increased negative regulation of mitotic cell cycle] which results in increased G2/M transition of mitotic cell cycle, in B-Lymphocytes, Cell Line, Tumor (PMID 33075310)
- the compound results in increased negative regulation of mitotic cell cycle, in B-Lymphocytes, Cell Line, Tumor (PMID 33075310)

Compound: GSK 461364A (MeSH C544835)
